dual-specificity phosphatase (EC 3.1.3.16): catalytic mechanism

This is a dual-specificity protein phosphatase, dephosphorylating tyrosine-, serine- and threonine-phosphorylated proteins. It also acts as a lipid phosphatase, removing the phosphate in the D3 position of the inositol ring from phosphatidylinositol 3,4,5-trisphosphate, phosphatidylinositol 3,4-diphosphate, phosphatidylinositol 3-phosphate and inositol 1,3,4,5-tetrakisphosphate with order of substrate preference in vitro PtdIns(3,4,5)P3 > PtdIns(3,4)P2 > PtdIns3P > Ins(1,3,4,5)P4. The lipid phosphatase activity is critical for its tumor suppressor function. Its peptide phosphatase activity requires highly acidic substrates.
Reference protein: Phosphatidylinositol 3,4,5-trisphosphate 3-phosphatase and dual-specificity protein phosphatase PTEN, PTEN (P60484) of Homo sapiens (Human)
Reaction: O-phospho-L-serine(2-) residue (CHEBI:83421) + water (CHEBI:15377) => L-serine residue (CHEBI:29999) + hydrogenphosphate (CHEBI:43474)

Catalytic residues:
- Asp92 (Asp92 in PDB 1d5r chain A, CATH 3.90.190.10): proton shuttle (general acid/base)
- Cys124 (Cys124 in PDB 1d5r chain A, CATH 3.90.190.10): covalent catalysis
- Arg130 (Arg130 in PDB 1d5r chain A, CATH 3.90.190.10): transition state stabiliser

Mechanism proposal 1 (rating 3 of 3): The mechanism of PTEN is similar to that of protein tyrosine phosphatase 1B. Cys124 functions as a nucleophile, accepting the phosphate moiety from the phosphorylated amino acid and generating a phosphocysteine intermediate. Asp92 serves as an acid to protonate the hydroxyl oxygen atom of the leaving group. Next, the phosphate moiety is transferred to a water molecule, restoring the enzyme. Arg130 stabilises the transition state.
Step 1. 
References: Crystal Structure of the PTEN Tumor Suppressor (PMID:10555148); The Tumor Suppressor, PTEN/MMAC1, Dephosphorylates the Lipid Second Messenger, Phosphatidylinositol 3,4,5-Trisphosphate (PMID:9593664); PTEN catalysis of phospholipid dephosphorylation reaction follows a two-step mechanism in which the conserved aspartate-92 does not function as the general acid — Mechanistic analysis of a familial Cowden disease-associated PTEN mutation (PMID:17324556); A comprehensive functional analysis of PTEN mutations: implications in tumor- and autism-related syndromes (PMID:21828076); The intrinsically disordered tails of PTEN and PTEN-L have distinct roles in regulating substrate specificity and membrane activity (PMID:26527737)
